globoside NOR1 (cpd38058) in ModelSEED biochemistry

formula C36H60N2O28R2, charge 0; SMILES *C(=O)N[C@@H](CO[C@@H]1O[C@H](CO)[C@@H](O[C@@H]2O[C@H](CO)[C@H](O[C@H]3O[C@H](CO)[C@H](O)[C@H](O[C@@H]4O[C@H](CO)[C@H](O[C@H]5O[C@H](CO)[C@H](O)[C@H](O)[C@H]5O)[C@H](O)[C@H]4NC(C)=O)[C@H]3O)[C@H](O)[C@H]2O)[C@H](O)[C@H]1O)[C@@H](*)O

Synonyms: NOR1 ceramide; alpha-D-galactosyl-(1->4)-N-acetyl-beta-D-galactosaminyl-(1->3)-alpha-D-galactosyl-(1->4)-beta-D-galactosyl-(1->4)-beta-D-glucosyl-(1<->1')-Ceramide

ChEBI 140614

Formed in:
- UDP-D-galactopyranose + globoside Gb4Cer <=> UDP + H+ + globoside NOR1 (rxn54042)
Consumed in:
- UDP-GalNAc + globoside NOR1 <=> UDP + H+ + globoside NORint (rxn53925)